brassinolide biosynthesis I (MetaCyc pathway; reactions matched in BKMS-react)

- no enzyme assigned; steroid DELTA-isomerase (EC 5.3.3.1) [Homo sapiens HSD3B1, HSD3B2; Mus musculus Hsd3b1, Hsd3b2, Hsd3b3, Hsd3b6]: Campesterol <=> Campest-4-en-3beta-ol
   note: enzyme not yet characterized; Putative reaction |CITS: [10398719]|.; natural substrates
   ids: KEGG R07427; MetaCyc RXN-709
- 3-oxo-5alpha-steroid 4-dehydrogenase (NADP+) (EC 1.3.1.22) [Homo sapiens SRD5A1, SRD5A2, SRD5A3; Mus musculus Srd5a1, Srd5a2, Srd5a3; Arabidopsis thaliana DET2]: campestenone + NADPH = 5alpha-campestan-3-one + NADP+
   note: natural substrates
   ids: KEGG R07429; MetaCyc RXN-711; SABIO-RK 15849; BRENDA BS388290
-  (EC 1.14.99); no enzyme assigned: Campestanol + Oxygen + Reduced acceptor <=> 6alpha-Hydroxycampestanol + H2O + Acceptor
   note: Physiologia Plantarum 126:539-548,2006; natural substrates, generic
   ids: KEGG R07467; MetaCyc RXN-713
-  (EC 1.1): campestanol + oxidized electron carrier = (5alpha)-campestan-3-one + reduced two electron carrier
   note: natural substrates, generic
   ids: MetaCyc RXN-712
- steroid 22S-hydroxylase (EC 1.14.14.178) [Arabidopsis thaliana CYP90B1]: campestanol + dioxygen + reduced [NADPH-hemoprotein reductase] = 6-deoxocathasterone + H2O + oxidized [NADPH-hemoprotein reductase]
   note: natural substrates, generic, protein
   ids: MetaCyc RXN-773
- no enzyme assigned: 3-dehydro-6-deoxoteasterone + dioxygen + reduced [NADPH-hemoprotein reductase] = 3-dehydro-6-hydroxyteasterone + H2O + oxidized [NADPH-hemoprotein reductase]
   note: natural substrates, generic, protein
   ids: MetaCyc RXN-11535
- no enzyme assigned: 6-deoxoteasterone + dioxygen + reduced [NADPH-hemoprotein reductase] = 6-hydroxyteasterone + H2O + oxidized [NADPH-hemoprotein reductase]
   note: natural substrates, generic, protein
   ids: MetaCyc RXN-11536
- no enzyme assigned: 6-hydroxytyphasterol + reduced [NADPH-hemoprotein reductase] + dioxygen = typhasterol + oxidized [NADPH-hemoprotein reductase] + H2O
   note: natural substrates, generic, protein
   ids: MetaCyc RXN-16171
- no enzyme assigned: 6-hydroxyteasterone + reduced [NADPH-hemoprotein reductase] + dioxygen = teasterone + oxidized [NADPH-hemoprotein reductase] + H2O
   note: natural substrates, generic, protein
   ids: MetaCyc RXN-16172
- no enzyme assigned: 3-dehydro-6-hydroxyteasterone + reduced [NADPH-hemoprotein reductase] + dioxygen = 3-dehydroteasterone + oxidized [NADPH-hemoprotein reductase] + H2O
   note: natural substrates, generic, protein
   ids: MetaCyc RXN-16173
- no enzyme assigned: 6-deoxotyphasterol + dioxygen + reduced [NADPH-hemoprotein reductase] = 6-hydroxytyphasterol + H2O + oxidized [NADPH-hemoprotein reductase]
   note: This reaction is not fully characterized, and consists of several steps not illustrated here.; natural substrates, generic, protein
   ids: MetaCyc RXN-4241
- steroid 22S-hydroxylase (EC 1.14.14.178) [Arabidopsis thaliana CYP90B1]: 6-oxocampestanol + dioxygen + reduced [NADPH-hemoprotein reductase] = cathasterone + H2O + oxidized [NADPH-hemoprotein reductase]
   note: natural substrates, generic, protein
   ids: MetaCyc RXN-715
- 22alpha-hydroxysteroid 23-monooxygenase (EC 1.14.14.147) [Arabidopsis thaliana CYP90C1, CYP90D1]: cathasterone + dioxygen + reduced [NADPH-hemoprotein reductase] = teasterone + H2O + oxidized [NADPH-hemoprotein reductase]
   note: natural substrates, generic, protein
   ids: MetaCyc RXN-716
- 3beta,22alpha-dihydroxysteroid 3-dehydrogenase (EC 1.14.19.79) [Arabidopsis thaliana CYP90A1]: teasterone + reduced [NADPH-hemoprotein reductase] + dioxygen = 3-dehydroteasterone + oxidized [NADPH-hemoprotein reductase] + H2O
   note: natural substrates, generic, protein
   ids: MetaCyc RXN-717
-  (EC 1.14.14.M54): typhasterol + dioxygen + reduced [NADPH-hemoprotein reductase] = castasterone + H2O + oxidized [NADPH-hemoprotein reductase]
   note: natural substrates, generic, protein
   ids: MetaCyc RXN-719
- brassinolide synthase (EC 1.14.14.180) [Arabidopsis thaliana CYP85A2]: castasterone + reduced [NADPH-hemoprotein reductase] + dioxygen = brassinolide + oxidized [NADPH-hemoprotein reductase] + H2O
   note: natural substrates, generic, protein
   ids: MetaCyc RXN-720
- 22alpha-hydroxysteroid 23-monooxygenase (EC 1.14.14.147) [Arabidopsis thaliana CYP90C1, CYP90D1]: 6-deoxocathasterone + dioxygen + reduced [NADPH-hemoprotein reductase] = 6-deoxoteasterone + H2O + oxidized [NADPH-hemoprotein reductase]
   note: natural substrates, generic, protein
   ids: MetaCyc RXN-774
- 3beta,22alpha-dihydroxysteroid 3-dehydrogenase (EC 1.14.19.79) [Arabidopsis thaliana CYP90A1]: 6-deoxoteasterone + dioxygen + reduced [NADPH-hemoprotein reductase] = 3-dehydro-6-deoxoteasterone + H2O + oxidized [NADPH-hemoprotein reductase]
   note: natural substrates, generic, protein
   ids: MetaCyc RXN-775
-  (EC 1.14.14.M54): 6-deoxotyphasterol + dioxygen + reduced [NADPH-hemoprotein reductase] = 6-deoxocastasterone + H2O + oxidized [NADPH-hemoprotein reductase]
   note: natural substrates, generic, protein
   ids: MetaCyc RXN-777
- no enzyme assigned: 6-deoxocastasterone + dioxygen + reduced [NADPH-hemoprotein reductase] = 6alpha-hydroxy-6-deoxocastasterone + H2O + oxidized [NADPH-hemoprotein reductase]
   note: natural substrates, generic, protein
   ids: MetaCyc RXN-778
- no enzyme assigned: 6alpha-hydroxy-6-deoxocastasterone + reduced [NADPH-hemoprotein reductase] + dioxygen = castasterone + oxidized [NADPH-hemoprotein reductase] + H2O
   note: natural substrates, generic, protein
   ids: MetaCyc RXN-779
-  (EC 1.1.99.M2): 6-deoxotyphasterol + oxidized electron carrier = 3-dehydro-6-deoxoteasterone + reduced two electron carrier
   note: natural substrates, generic
   ids: MetaCyc RXN-776
- no enzyme assigned: (6alpha)-hydroxycampestanol + oxidized electron carrier = 6-oxocampestanol + reduced two electron carrier
   note: natural substrates, generic
   ids: MetaCyc RXN-714
-  (EC 1.1.99.M2): typhasterol + oxidized electron carrier = 3-dehydroteasterone + reduced two electron carrier
   note: natural substrates, generic
   ids: MetaCyc RXN-718
- no enzyme assigned; 3alpha-hydroxysteroid 3-dehydrogenase (EC 1.1.1.357) [Homo sapiens AKR1C1, AKR1C2, AKR1C3, AKR1C4]: Campest-4-en-3beta-ol + NAD+ <=> Campest-4-en-3-one + NADH + H+
   note: enzyme not yet characterized; Putative reaction |CITS: [10398719]|.; natural substrates
   ids: KEGG R07428; MetaCyc RXN-710
Gene names in square brackets are Swiss-Prot proteins with that EC number.